Organism: Microcystis aeruginosa (strain NIES-843 / IAM M-2473)

Member: tRNA (guanine-N(7)-)-methyltransferase, gene trmB (MAE_46310), UniProt B0JUK5, EC 2.1.1.33
  guanosine(46) in tRNA + S-adenosyl-L-methionine = N(7)-methylguanosine(46) in tRNA + S-adenosyl-L-homocysteine [RHEA:42708]
  Evidence for the pathway: by sequence model

Pathway: N(7)-methylguanine-tRNA biosynthesis (trna modification) in Microcystis aeruginosa (strain NIES-843 / IAM M-2473).
